Regulon: Lysine regulon
Species: Oceanobacillus iheyensis HTE831
Database: RegPrecise 3
Biological process: Lysine biosynthesis
Effector: Lysine
Regulator family: RF00168
Regulog: Lysine - Bacillales
Regulator type: RNA regulatory element
Size: 2 genes in 2 operons
Method: comparative genomics reconstruction; positions are relative to the first gene's start codon

Regulated operons:
Operon lysW
  Element: TCGGTGAGGTAGAGG... at -324 (score 111.2)
  lysW (OB2369): Predicted lysine transporter, NhaC family
Operon dapA
  Element: TTTTGGATAGAGGTG... at -285 (score 107.2)
  dapA (OB1708): Dihydrodipicolinate synthase (EC 4.2.1.52)
